Category: Neointima
Organism: Homo sapiens
Source: DisGeNet, disease

Members (5):
AGT, ATP7A, KLF5, MMP2, MMP9